Type: synthetic organic

Targets:
- epidermal growth factor receptor [EGFR] (inhibitor, inhibition; pIC50 9.0; human)
- erb-b2 receptor tyrosine kinase 2 [ERBB2] (inhibitor, inhibition; pIC50 8.2; human)
- erb-b2 receptor tyrosine kinase 4 [ERBB4] (inhibitor, inhibition; pIC50 8.7; human)

Ligand: pirotinib